Pathway figure: Roles of lipids in the tumour microenvironment
Paper: Hooked on fat: the role of lipid synthesis in cancer metabolism and tumour development. Franziska Baenke, et al. Dis Model Mech. 2013 Nov;6(6):1353-1363. PMC3820259, F2
Automatic matches of the figure's words to Homo sapiens gene names (unchecked): FASN, FAS, LPA, FABP4

Caption: The roles of lipids in the tumour microenvironment. Lipids play important roles during tumour initiation and disease progression. Activation of HMGCR drives cell transformation (stage 1). Activation of SREBP and induction of enzymes of the mevalonate pathway are involved in the disruption of normal tissue architecture, and release of FAs by MAGL can promote cancer cell migration (stage 2). Lipids are also involved in the interaction of cancer cells with components of the tumour stroma. For example, cancer-associated fibroblasts (CAFs) show increased expression of FASN. Signalling lipids, including PGE2, regulate the recruitment of cancer-promoting M2 macrophages, which can promote cancer cell migration and invasion (stage 3). LPA and S1P regulate the cytotoxic function of natural killer (NK) cells. PGE2 can also act as a pro-angiogenic factor by promoting the outgrowth (sprouting) of vascular and lymphatic endothelial cells, and the dissemination of tumour cells into distant tissues during metastasis formation (stage 4). Adipocytes can induce the homing of metastatic cancer cells by releasing cytokines (stage 5). The metabolic coupling between adipocytes and cancer cells involves the release of FAs by adipocytes, which are then used for energy production by cancer cells (stage 6).
